2-(4-chlorophenoxy)-N-(4-(2-(4-chlorophenoxy)acetamido)cyclohexyl)acetamide
Homo sapiens, Comparative Toxicogenomics Database, MeSH C000599093

Interactions in context:
- 2-(4-chlorophenoxy)-N-(4-(2-(4-chlorophenoxy)acetamido)cyclohexyl)acetamide inhibits the reaction [Thapsigargin results in increased expression of ATF4 protein] (PMID 23741617)
- 2-(4-chlorophenoxy)-N-(4-(2-(4-chlorophenoxy)acetamido)cyclohexyl)acetamide inhibits the reaction [Tunicamycin results in increased expression of ATF4 protein] (PMID 23741617)
- 2-(4-chlorophenoxy)-N-(4-(2-(4-chlorophenoxy)acetamido)cyclohexyl)acetamide inhibits the reaction [BBC3 protein affects the susceptibility to venetoclax] (PMID 37956312)
- 2-(4-chlorophenoxy)-N-(4-(2-(4-chlorophenoxy)acetamido)cyclohexyl)acetamide inhibits the reaction [arsenite results in increased activity of CASP3 protein] (PMID 35964836)
- 2-(4-chlorophenoxy)-N-(4-(2-(4-chlorophenoxy)acetamido)cyclohexyl)acetamide inhibits the reaction [Tunicamycin results in increased expression of DDIT3 mRNA] (PMID 23741617)
- 2-(4-chlorophenoxy)-N-(4-(2-(4-chlorophenoxy)acetamido)cyclohexyl)acetamide inhibits the reaction [Tunicamycin results in increased expression of DDIT3 protein] (PMID 23741617)
- 2-(4-chlorophenoxy)-N-(4-(2-(4-chlorophenoxy)acetamido)cyclohexyl)acetamide promotes the reaction [Thapsigargin results in increased phosphorylation of EIF2AK3 protein] (PMID 23741617)
- 2-(4-chlorophenoxy)-N-(4-(2-(4-chlorophenoxy)acetamido)cyclohexyl)acetamide promotes the reaction [Tunicamycin results in increased phosphorylation of EIF2AK3 protein] (PMID 23741617)
- 2-(4-chlorophenoxy)-N-(4-(2-(4-chlorophenoxy)acetamido)cyclohexyl)acetamide inhibits the reaction [arsenite results in increased expression of ERO1A protein] (PMID 35964836, 37659621)
- 2-(4-chlorophenoxy)-N-(4-(2-(4-chlorophenoxy)acetamido)cyclohexyl)acetamide inhibits the reaction [Thapsigargin results in increased expression of ERO1A protein] (PMID 35964836)
- 2-(4-chlorophenoxy)-N-(4-(2-(4-chlorophenoxy)acetamido)cyclohexyl)acetamide inhibits the reaction [pitavastatin results in increased expression of PMAIP1 protein] (PMID 37956312)
- 2-(4-chlorophenoxy)-N-(4-(2-(4-chlorophenoxy)acetamido)cyclohexyl)acetamide inhibits the reaction [Tunicamycin results in increased expression of PPP1R15A mRNA] (PMID 23741617)

Effects on cell and tissue processes:
- 2-(4-chlorophenoxy)-N-(4-(2-(4-chlorophenoxy)acetamido)cyclohexyl)acetamide inhibits the reaction [arsenite results in increased apoptotic nuclear changes], in U937 Cells, Cell Nucleus (PMID 35964836)
- 2-(4-chlorophenoxy)-N-(4-(2-(4-chlorophenoxy)acetamido)cyclohexyl)acetamide inhibits the reaction [[arsenite affects cellular calcium ion homeostasis] which results in increased abundance of Calcium], in U937 Cells, Cytosol (PMID 35964836)
- 2-(4-chlorophenoxy)-N-(4-(2-(4-chlorophenoxy)acetamido)cyclohexyl)acetamide inhibits the reaction [[arsenite affects cellular calcium ion homeostasis] which results in increased abundance of Calcium], in U937 Cells, Mitochondria (PMID 35964836)
- 2-(4-chlorophenoxy)-N-(4-(2-(4-chlorophenoxy)acetamido)cyclohexyl)acetamide inhibits the reaction [arsenite results in decreased cellular metabolic process], in U937 Cells (PMID 35964836)
- 2-(4-chlorophenoxy)-N-(4-(2-(4-chlorophenoxy)acetamido)cyclohexyl)acetamide inhibits the reaction [[venetoclax co-treated with pitavastatin] results in decreased cellular metabolic process], in Plasma Cells, Cell Line, Tumor (PMID 37956312)
- 2-(4-chlorophenoxy)-N-(4-(2-(4-chlorophenoxy)acetamido)cyclohexyl)acetamide promotes the reaction [Thapsigargin results in increased cysteine-type endopeptidase activity], in HEK293 Cells (PMID 23741617)
- 2-(4-chlorophenoxy)-N-(4-(2-(4-chlorophenoxy)acetamido)cyclohexyl)acetamide promotes the reaction [Tunicamycin results in increased cysteine-type endopeptidase activity], in HEK293 Cells (PMID 23741617)
- 2-(4-chlorophenoxy)-N-(4-(2-(4-chlorophenoxy)acetamido)cyclohexyl)acetamide inhibits the reaction [arsenite results in increased DNA catabolic process, endonucleolytic], in U937 Cells, Cell Nucleus (PMID 35964836)
- 2-(4-chlorophenoxy)-N-(4-(2-(4-chlorophenoxy)acetamido)cyclohexyl)acetamide inhibits the reaction [[arsenite affects reactive oxygen species metabolic process] which results in increased abundance of Reactive Oxygen Species], in U937 Cells, Mitochondria (PMID 35964836)
- 2-(4-chlorophenoxy)-N-(4-(2-(4-chlorophenoxy)acetamido)cyclohexyl)acetamide inhibits the reaction [[arsenite affects reactive oxygen species metabolic process] which results in increased abundance of Reactive Oxygen Species], in U937 Cells (PMID 37659621)
- 2-(4-chlorophenoxy)-N-(4-(2-(4-chlorophenoxy)acetamido)cyclohexyl)acetamide inhibits the reaction [arsenite affects regulation of mitochondrial membrane potential], in U937 Cells, Mitochondria (PMID 35964836)
- 2-(4-chlorophenoxy)-N-(4-(2-(4-chlorophenoxy)acetamido)cyclohexyl)acetamide inhibits the reaction [arsenite results in increased release of cytochrome c from mitochondria], in U937 Cells, Mitochondria (PMID 35964836)
- 2-(4-chlorophenoxy)-N-(4-(2-(4-chlorophenoxy)acetamido)cyclohexyl)acetamide inhibits the reaction [EIF2S1 protein mutant form results in decreased translation], in HEK293 Cells (PMID 23741617)
- 2-(4-chlorophenoxy)-N-(4-(2-(4-chlorophenoxy)acetamido)cyclohexyl)acetamide inhibits the reaction [pitavastatin results in decreased translation], in Plasma Cells, Cell Line, Tumor (PMID 37956312)
- 2-(4-chlorophenoxy)-N-(4-(2-(4-chlorophenoxy)acetamido)cyclohexyl)acetamide inhibits the reaction [sodium arsenite results in decreased translation], in Plasma Cells, Cell Line, Tumor (PMID 37956312)
- 2-(4-chlorophenoxy)-N-(4-(2-(4-chlorophenoxy)acetamido)cyclohexyl)acetamide inhibits the reaction [Thapsigargin results in decreased translation], in HEK293 Cells (PMID 23741617)
